Zinc-binding alcohol dehydrogenase domain-containing protein 2 (gene ZADH2, UniProt Q24K16, BMDBP01287)

Organism: Bos taurus
Type: enzyme
EC: 1.3.1.48
General function: Energy production and conversion

Associated metabolites:
NADP